A biochemical reaction

Equation
1,3-beta-D-Glucan + H2O <=> 1,3-beta-D-Glucan + alpha-D-Glucose

Compounds
H2O (C00001, H2O)
alpha-D-Glucose (C00267, C6H12O6)
1,3-beta-D-Glucan (C00965, (C6H10O5)n)

This reaction is 1,3-beta-glucan glucohydrolase.
KEGG reaction R03115

Enzymes
glucan 1,3-beta-glucosidase (EC 3.2.1.58)

Orthologs
glucan 1,3-beta-glucosidase (K01210): budding yeast EXG2, BGL2, EXG1, SPR1

Comment
Same as: R06078
